Complexes formed by mutant p53 and their roles in breast cancer
Complexes formed by mutant p53 and their roles in breast cancer. Arianna Bellazzo, et al. Breast Cancer (Dove Med Press). 2018;10:101-112. PMC6011883, F1

Mutant p53 (mutp53) interacts with various transcription factors (TFs) to reprogram gene expression in cancer cells.Notes: (A) Mutp53 forms a complex with NFY, p300, PELP1, and TopBP1 to control expression of genes involved in cell proliferation and in resistance to DNA-damaging drugs.– (B) Mutp53 binds with YAP and NFY on the promoters of genes involved in cell growth and proliferation; both mechanical inputs and activation of the mevalonate pathway control formation and activity of this protein complex.–, (C) By interacting with SREBP2, mutp53 controls expression of enzymes involved in the mevalonate pathway, promoting cholesterol and fatty-acid biosynthesis, sustaining disruption of mammary-tissue architecture, and inhibiting mechanisms of mutp53 degradation.–,, (D) By interacting with NRF2, mutp53 controls expression of multiple subunits of the proteasome, alleviating proteotoxic stress and accelerating turnover of cell-cycle inhibitors. (E) In a complex with HSF1, mutp53 controls expression of chaperones and heat-shock proteins that in turn promote mutp53 stability. (F) Mutp53 may interact with additional transcription factors, potentially controlling expression of different gene sets, to mediate its oncogenic gain of function.

Text mining of the figure suggests these Homo sapiens genes: TRAP1, HSF1, HSP90AB1, NFYC, PELP1, NFYB, HSP90B1, NFYA
